ret proto-oncogene
Class: catalytic receptor
Family: Type XIV RTKs: RET
Genes: human RET; mouse Ret; rat Ret

Ligands:
- Approved drug: cabozantinib (inhibitor, inhibition; pIC50 8.0; human; PMID 29657135)
- Approved drug: gilteritinib (inhibitor, inhibition; pIC50 8.8; human; PMID 27908881)
- Approved drug: ponatinib (inhibitor, inhibition; pIC50 8.2; human; PMID 23811235)
- Approved drug: pralsetinib (inhibitor, inhibition, selective; pIC50 9.4; human; PMID 29657135)
- Approved drug: quizartinib (inhibitor, inhibition; pKd 8.0; human; PMID 19754199)
- Approved drug: rivoceranib (inhibitor, inhibition; pIC50 7.9; human; PMID 21443688)
- Approved drug: selpercatinib (inhibitor, inhibition; pIC50 7.8; human)
- Approved drug: sorafenib (inhibitor, inhibition; pIC50 7.9; human; PMID 23279183)
- Approved drug: sunitinib (inhibitor, inhibition; pIC50 8.8; human; PMID 23279183)
- Approved drug: vandetanib (inhibitor, inhibition; pKd 7.5; human; PMID 22037378)
- Approved drug: vandetanib (inhibitor, inhibition; pIC50 7.0; human; PMID 12499271)
- Approved drug: vandetanib (inhibitor, inhibition; pIC50 8.4; human; PMID 29657135)
- APS03118 (inhibitor, inhibition; pIC50 10.0; human; PMID 40920215)
- APS03118 (inhibitor, inhibition; pIC50 9.9; human; PMID 40920215)
- AST-487 (inhibitor, inhibition; pIC50 6.1; human; PMID 17638907)
- CEP-11981 (inhibitor, inhibition; pIC50 8.3; human; PMID 22148921)
- KBP-7018 (inhibitor, inhibition; pIC50 8.1; human; PMID 29152045)
- RG-1530 (inhibitor, inhibition; pKd 7.7; human; PMID 20814247)
- WF-47-JS03 (inhibitor, inhibition; pIC50 9.0; human)
- WF-47-JS03 (inhibitor, inhibition; pIC50 9.1; human)
- compound 1 [PMID: 34917254] (inhibitor, inhibition; pIC50 9.2; human; PMID 34917254)
- compound 1d [PMID: 21493067] (inhibitor, inhibition; pIC50 7.7; human; PMID 21493067)
- compound 8h [PMID: 21561767] (inhibitor, inhibition; pIC50 9.7; human; PMID 21561767)
- linifanib (inhibitor, inhibition, non-selective; pIC50 5.7; human; PMID 16648571)
- lucitanib (inhibitor, inhibition; pIC50 6.7; human; PMID 22304225)
- lunbotinib (inhibitor, inhibition; pIC50 9.0; human)
- lunbotinib (inhibitor, inhibition; pIC50 8.6; human)
- lunbotinib (inhibitor, inhibition; pIC50 8.9; human)
- lunbotinib (inhibitor, inhibition; pIC50 8.2; human)
- resencatinib (inhibitor, inhibition; pIC50 9.5; human)
- soxataltinib (inhibitor, inhibition; pIC50 9.4; human)
- tafetinib (inhibitor, inhibition, non-selective; pIC50 7.2; human; PMID 21638122)
- tamatinib (inhibitor, inhibition; pIC50 8.3; human; PMID 19107952)
- vepafestinib (inhibitor, inhibition; pIC50 9.7; human)
- zeteletinib (inhibitor, inhibition; pIC50 8.3; human)